Organism: Shewanella loihica PV-4
Source: RegPrecise 3
Regulator type: Transcription factor
Regulation mode: repressor
Size: 2 genes in 1 operons
Method: comparative genomics reconstruction; positions are relative to the first gene's start codon

Regulated operons:
- aroF-tyrA. Site: TGTAATGGTGTACCATTACG at -65 (score 6.6). Genes: aroF (Shew_1067): 2-keto-3-deoxy-D-arabino-heptulosonate-7-phosphate synthase (EC 2.5.1.54); tyrA (Shew_1068): Chorismate mutase I (EC 5.4.99.5) / Cyclohexadienyl dehydrogenase (EC 1.3.1.12)(EC 1.3.1.43).

Regulon: TrpR regulon
Biological process: Aromatic amino acid metabolism
Effector: Tryptophan
Regulator family: TrpR
Regulator locus tag: Shew_1076
Regulog: TrpR - Shewanellaceae
